Pausing and recovery of Tat-mediated HIV elongation

Organism: Homo sapiens
Source: Reactome R-HSA-167238

Part of: Transcription of the HIV genome

After Pol II pauses by back tracking 2 -4 nuleotides on the HIV-1 template, elongation of the HIV-1 transcript resumes.

Steps in order:

(1) 2-4 nt.backtracking of Pol II complex on the HIV-1 template leading to elongation pausing
Pol II pausing is believed to result from reversible backtracking of the Pol II enzyme complex by ~2 to 4 nucleotides. This leads to misaligned 3'-OH terminus that is unable to be an acceptor for the incoming NTPs in synthesis of next phosphodiester bond (reviewed by Shilatifard et al., 2003).
Inputs: HIV-1 Tat-containing processive elongation complex
Outputs: HIV-1 Tat-containing paused processive elongation complex
Takes place in: nucleoplasm
Where:
  HIV-1 Tat-containing processive elongation complex = complex of NTP(4-), Elongating HIV-1 transcript in processive Pol II mediated elongation, ELL, FACT complex, CTDP1, TCEA1, Elongin Complex, NELF complex, RNA Polymerase II holoenzyme complex (hyperphosphorylated):TFIIF complex, DSIF complex, Tat:P-TEFb(Cyclin T1:Cdk9) complex
  NTP(4-) = nucleoside 5'-triphoshate(4-)
  FACT complex = complex of SUPT16H, SSRP1
  Elongin Complex = complex of Elongin B:C complex, Elongin A
  Elongin B:C complex = complex of EloB, EloC
  Elongin A = any of EloA, TCEB3B (ELOA2)
  NELF complex = complex of NELFB, NELFA, NELFE, NELFCD
  RNA Polymerase II holoenzyme complex (hyperphosphorylated):TFIIF complex = complex of p-POLR2, TFIIF
  p-POLR2 = complex of POLR2J, POLR2G, POLR2H, POLR2E, POLR2L, POLR2B, POLR2K, POLR2I, POLR2D, p-S2,S5(CTD)-POLR2A, POLR2F, POLR2C
  p-S2,S5(CTD)-POLR2A: with O-phospho-L-serine at 1843, O-phospho-L-serine at 1847, O-phospho-L-serine at 1850, O-phospho-L-serine at 1857, O-phospho-L-serine at 1861, O-phospho-L-serine at 1864, O-phospho-L-serine at 1868, O-phospho-L-serine at 1871, O-phospho-L-serine at 1875, O-phospho-L-serine at 1878, O-phospho-L-serine at 1882, O-phospho-L-serine at 1889, O-phospho-L-serine at 1892, O-phospho-L-serine at 1896, O-phospho-L-serine at 1899, O-phospho-L-serine at 1906, O-phospho-L-serine at 1910, O-phospho-L-serine at 1913, O-phospho-L-serine at 1917, O-phospho-L-serine at 1920, O-phospho-L-serine at 1924, O-phospho-L-serine at 1927, O-phospho-L-serine at 1931, O-phospho-L-serine at 1934
  TFIIF = complex of GTF2F2, GTF2F1
  DSIF complex = complex of SUPT4H1, p-SUPT5H
  p-SUPT5H: with phosphorylated residue
  Tat:P-TEFb(Cyclin T1:Cdk9) complex = complex of Tat (P04608), P-TEFb(Cyclin T1:Cdk9) complex
  P-TEFb(Cyclin T1:Cdk9) complex = complex of CCNT1, CDK9
  HIV-1 Tat-containing paused processive elongation complex = complex of Elongating HIV-1 transcript in processive Pol II mediated elongation, ELL, FACT complex, CTDP1, TCEA1, Elongin Complex, NELF complex, RNA Polymerase II holoenzyme complex (hyperphosphorylated):TFIIF complex, DSIF complex, Tat:P-TEFb(Cyclin T1:Cdk9) complex
References, PMID: 12676794
Follows, from another pathway: Addition of nucleotides leads to HIV-1 transcript elongation (in Tat-mediated elongation of the HIV-1 transcript)
Followed by: step 2

(2) Resumption of elongation of HIV-1 transcript after recovery from pausing
Recovery from pausing occurs spontaneously after a variable length of time as the enzyme spontaneously slides forward again. This renders the transcript's 3'-OH terminus realigned with the catalytic Mg2+ site of the enzyme. TFIIS is capable of excising the nascent transcript at 2 or 3 nucleotides upstream of the transcript's 3'-end to reinitiate processive elongation (reviewed by Shilatifard et al., 2003).
Inputs: HIV-1 Tat-containing paused processive elongation complex
Outputs: HIV-1 Tat-containing processive elongation complex
Takes place in: nucleoplasm
References, PMID: 12676794
Leads on, in another pathway, to: Pol II elongation complex moves on the HIV-1 template as transcript elongates (in Tat-mediated elongation of the HIV-1 transcript)

Genes (31): CCNT1, CDK9, CTDP1, ELL, ELOA, ELOA2, ELOB, ELOC, GTF2F1, GTF2F2, NELFA, NELFB, NELFCD, NELFE, POLR2A, POLR2B, POLR2C, POLR2D, POLR2E, POLR2F, POLR2G, POLR2H, POLR2I, POLR2J, POLR2K, POLR2L, SSRP1, SUPT16H, SUPT4H1, SUPT5H, TCEA1
HIV-1 M:B_HXB2R genes: tat